aspirin eugenol ester
Homo sapiens, Comparative Toxicogenomics Database, MeSH C575435

Interactions in context:
- aspirin eugenol ester inhibits the reaction [Paraquat results in increased activity of CASP3 protein] (PMID 33592258)

Effects on cell and tissue processes:
- aspirin eugenol ester inhibits the reaction [Paraquat results in increased apoptotic process], in A549 Cells (PMID 33592258)
- aspirin eugenol ester inhibits the reaction [Paraquat results in decreased cellular metabolic process], in A549 Cells (PMID 33592258)
- aspirin eugenol ester inhibits the reaction [[Paraquat affects lipid catabolic process] which results in increased abundance of Malondialdehyde], in A549 Cells (PMID 33592258)
- aspirin eugenol ester inhibits the reaction [[Paraquat affects reactive oxygen species metabolic process] which results in increased abundance of Reactive Oxygen Species], in A549 Cells (PMID 33592258)
- aspirin eugenol ester inhibits the reaction [Paraquat affects regulation of mitochondrial membrane potential], in A549 Cells, Mitochondria (PMID 33592258)
- aspirin eugenol ester inhibits the reaction [[Paraquat affects superoxide anion generation] which results in increased abundance of Superoxides], in A549 Cells (PMID 33592258)
- aspirin eugenol ester inhibits the reaction [Paraquat results in decreased superoxide dismutase activity], in A549 Cells (PMID 33592258)
